Organism: Homo sapiens
Source: HGNC, mainclass

Members (20):
1. PTPRA, PTPRB, PTPRC, PTPRD, PTPRE, PTPRF, PTPRG, PTPRH, PTPRJ, PTPRK, PTPRM, PTPRN, PTPRN2, PTPRO, PTPRQ, PTPRR, PTPRS, PTPRT, PTPRU, PTPRZ1

Category: Protein tyrosine phosphatases receptor type